Ligand: TRULI
Type: synthetic organic

Targets:
large tumor suppressor kinase 1 [LATS1] (inhibitor, inhibition; pIC50 9.7; human; PMID 34035288)
large tumor suppressor kinase 2 [LATS2] (inhibitor, inhibition; pIC50 9.7; human; PMID 34035288)